Pathway figure: Immunostimulatory role of necroptosis in cancer
Paper: Necroptosis in cancer: insight from epigenetic, post-transcriptional and post-translational modifications. Jinxin Tang, et al. J Hematol Oncol. 2025;18(NA). PMC12312280, F3
Automatic matches of the figure's words to Homo sapiens gene names (unchecked): RIPK1, TRIM28, SOX9, RIPK3, CCL4, MLKL, CD80, CD28
Automatic matches of the figure's words to Mus musculus gene names (unchecked): Ripk1, Trim28, Sox9, Ripk3, Il1, Ccl4, Mlkl, Cd80, Cd28

Caption: The immunostimulatory role of necroptosis in cancer. The necroptosis pathway can induce anti-cancer immunity through three primary mechanisms. First, necroptotic cancer cells release MLKL-mediated lytic DAMPs. Second, RIPK1-mediated activation of NF-kβ promotes the transcription of cytokines such as IL-1β, TNF-α and CCL-4, which enhances CD8 + T cell cross-priming induced by DAMPs. Finally, activated RIPK3 phosphorylates TRIM28, relieving its inhibition of NF-kβ and SOX9, leading to increased cytokine expression and dendritic cells maturation. Mature dendritic cells subsequently activate antitumor CD8+ T cells via CD80/CD28 interactions and MHC-mediated antigen presentation, thereby stimulating the anti-tumor immune response
